a 5'-end 5'-monophospho-ribonucleoside-RNA (cpd42592) in ModelSEED biochemistry

Formed in:
- ATP + a 5'-end dephospho-ribonucleoside-RNA <=> ADP + H+ + a 5'-end 5'-monophospho-ribonucleoside-RNA (rxn53728)
Consumed in:
- H2O + a 5'-end 5'-monophospho-ribonucleoside-RNA <=> Phosphate + a 5'-end dephospho-ribonucleoside-RNA (rxn56392)